Relations of Homo sapiens HMOX1 in HumanCyc, through Pathway Commons
Pathway Commons derived these pairs by rule from the database's reactions. Any PMIDs belong to those reactions, and may not test the pair.

HMOX1 catalyses a step that follows the step catalysed by FECH [PMID 8276824, 10467099].
HMOX1 catalyses a step that precedes the step catalysed by CP [PMID 9380736, 10467099, 11431687, 12091366, 12177070, 12730114 and 7 more]; FECH [PMID 8276824, 10467099]; FTH1 [PMID 8695634, 9380736, 10467099, 19556236]; FTMT [PMID 10467099]; FXN [PMID 10467099, 15641778].